EC 1.5.3.7: L-pipecolate oxidase (BRENDA)
Synonyms: Fap1, L-pipecolate oxidase, L-pipecolic acid oxidase, L-PIPOX, pipecolate oxidase, PIPOX
BRENDA pathways: lysine metabolism
KEGG pathways: Lysine degradation
MetaCyc pathways: L-lysine degradation II (L-pipecolate pathway); L-lysine degradation V

Naranjo, L.; Martin de Valmaseda, E.; Banuelos, O.; Lopez, P.; Riano, J.; Casqueiro, J.; Martin, J.F. Conversion of pipecolic acid into lysine in Penicillium chrysogenum requires pipecolate oxidase and saccharopine reductase: characterization of the lys7 gene encoding saccharopine reductase (2001), J. Bacteriol., 183, 7165-7172.
Organisms: Penicillium chrysogenum
Protein: strains Wis 54-1255, HS1-, and 10.25
Natural substrates and products: L-pipecolate + O2 -> 2,3,4,5-tetrahydropyridine-2-carboxylate + H2O2 (product: the product reacts with water to form 2-aminoadipate 6-semialdehyde)
Specific activity: 0.002 µmol/min/mg (strain Wis 54-1255, HS1-, 10.25)
pH optimum: 8.5 (assay at)
Temperature optimum: 37 °C (assay at)
Cloning: expressed in Escherichia coli DH10B

Dodt, G.; Kim, D.; Reimann, S.; McCabe, K.; Gould, S.J.; Mihalik, S.J. The human L-pipecolic acid oxidase is similar to bacterial monomeric sarcosine oxidases rather than D-amino acid oxidases (2000), Cell Biochem. Biophys., 32, 313-316.
Organisms: Homo sapiens
Natural substrates and products: L-pipecolate + O2 -> 2,3,4,5-tetrahydropyridine-2-carboxylate + H2O2 (product: the product reacts with water to form 2-aminoadipate 6-semialdehyde)
Cofactors: FAD (covalently bound)
Source tissue: kidney; liver
Application: medicine (L-pipecolic oxidase activity is deficient in patients with peroxisome biogenesis disorders)

Ijlst, L.; de Kromme, I.; Oostheim, W.; Wanders, R.J.A. Molecular cloning and expression of human L-pipecolate oxidase (2000), Biochem. Biophys. Res. Commun., 270, 1101-1105.
Organisms: Homo sapiens
Natural substrates and products: L-pipecolate + O2 -> 2,3,4,5-tetrahydropyridine-2-carboxylate + H2O2 (product: the product reacts with water to form 2-aminoadipate 6-semialdehyde)
pH optimum: 8.7 (assay at)
Cloning: expressed as a chimera between maltose-binding protein and L-pipecolic acid oxidase; expressed in Escherichia coli BL21
Application: medicine (L-pipecolic acid is formed by the catabolism of lysine in humans, and its accumulation is one of the first biochemical abnormalities detected in the Zellweger syndrome); medicine (the L-pipecolate pathway for degradation of lysine is the principal one in the brain)

Zabriskie, T.M.; Liang, X. Mechanism-based inactivity of L-pipecolate oxidase by a sulfur-containing substrate analog, 5-thia-L-pipecolic acid (1997), Bioorg. Med. Chem. Lett., 7, 457-462.
Organisms: Macaca mulatta
Natural substrates and products: L-pipecolate + O2 -> 2,3,4,5-tetrahydropyridine-2-carboxylate + H2O2 (product: the product reacts with water to form 2-aminoadipate 6-semialdehyde)
Substrates and products: (S)-1,3-thiazane-4-carboxylic acid + O2 -> ? + H2O2
Cofactors: FAD (covalently bound)
Inhibitors (-): (S)-1,3-thiazane-4-carboxylic acid (causes time-dependent, irreversible, stereospecific inactivation); L-homocysteine (at 0.005 mM 12% inactivation after 1 h incubation)
Ki: 36 mM for (S)-1,3-thiazane-4-carboxylic acid (competitive inhibitor that completely inactivates the enzyme)
KM: 3.5 mM for L-pipecolic acid
Localisation: peroxisome (membrane-associated)
Subunits: monomer (1 * 46000, SDS-PAGE)
Molecular weight: 46000 Da (1 * 46000, SDS-PAGE)

Zabriskie, T.M.; Kelly, W.L.; Liang, X. Stereochemical course of the oxidation of L-pipecolic acid by the flavoenzyme L-pipecolate oxidase (1997), J. Am. Chem. Soc., 119, 6446-6447.
Organisms: Macaca mulatta
Natural substrates and products: L-pipecolate + O2 -> 2,3,4,5-tetrahydropyridine-2-carboxylate + H2O2 (product: the product reacts with water to form 2-aminoadipate 6-semialdehyde)
Substrates and products: L-pipecolate + O2 -> 2,3,4,5-tetrahydropyridine-2-carboxylate + H2O2 (the pro-6(R)-hydrogen of pipecolic acid is removed stereospecifically; product: the product reacts with water to form 2-aminoadipate 6-semialdehyde)
KM: 6 mM for L-pipecolic acid

Rao, V.V.; Tsai, M.J.; Pan, X.; Chang, Y.F. L-Pipecolic acid oxidation in rat: subcellular localization and developmental study (1993), Biochim. Biophys. Acta, 1164, 29-35.
Organisms: Rattus norvegicus
Protein: male sprague-dawley rats
Natural substrates and products: L-pipecolate + O2 -> 2,3,4,5-tetrahydropyridine-2-carboxylate + H2O2 (product: the product reacts with water to form 2-aminoadipate 6-semialdehyde)
Activators (+): di-(2-ethylhexyl)phthalate (5 g per kg body weight, 500% activity enhancement in the peroxisomal fraction); glucagon (3 mg per kg body weight, 150% activity enhancement in the mitochondrial fraction)
Inhibitors (-): antimycin A; rotenone
Localisation: mitochondrion (matrix protein); peroxisome (membrane-associated)
Source tissue: brain (white matter contains a more than 2-fold higher activity than cortex)
pH optimum: 8.5 (assay at)

Rao, V.V.; Chang, Y.F. L-Pipecolic acid metabolism in human liver: detection of L-pipecolate oxidase and identification of its reaction product (1990), Biochim. Biophys. Acta, 1038, 295-299.
Organisms: Homo sapiens
Natural substrates and products: L-pipecolate + O2 -> 2,3,4,5-tetrahydropyridine-2-carboxylate + H2O2 (product: the product reacts with water to form 2-aminoadipate 6-semialdehyde)
Localisation: peroxisome
Source tissue: liver

Wanders, R.J.A.; Romeyn, G.J.; Schutgens, R.B.H.; Tager, J.M. L-pipecolate oxidase: a distinct peroxisomal enzyme in man (1989), Biochem. Biophys. Res. Commun., 164, 550-555.
Organisms: Homo sapiens
Natural substrates and products: L-pipecolate + O2 -> 2,3,4,5-tetrahydropyridine-2-carboxylate + H2O2 (product: the product reacts with water to form 2-aminoadipate 6-semialdehyde)
Localisation: peroxisome
Source tissue: liver
Application: medicine (L-pipecolic acid is formed by the catabolism of lysine in humans, and its accumulation is one of the first biochemical abnormalities detected in the Zellweger syndrome)

Mihalik, S.J.; Rhead, W.J. L-Pipecolic acid oxidation in the rabbit and cynomolgus monkey. Evidence for differing organellar locations and cofactor requirements in each species (1989), J. Biol. Chem., 264, 2509-2517.
Organisms: Macacine alphaherpesvirus 1, Oryctolagus cuniculus
Protein: cynomolgus monkey [Macacine alphaherpesvirus 1]
Natural substrates and products: L-pipecolate + O2 -> 2,3,4,5-tetrahydropyridine-2-carboxylate + H2O2 (product: the product reacts with water to form 2-aminoadipate 6-semialdehyde) [Oryctolagus cuniculus, Macacine alphaherpesvirus 1]
Substrates and products: L-pipecolate + O2 -> 2,3,4,5-tetrahydropyridine-2-carboxylate + H2O2 [Oryctolagus cuniculus, Macacine alphaherpesvirus 1]
Cofactors: FAD [Oryctolagus cuniculus, Macacine alphaherpesvirus 1]
Activators (+): activity is maximal when FAD, phenazine ethosulfate and glycerol are included in the assay [Oryctolagus cuniculus]
Inhibitors (-): antimycin A [Oryctolagus cuniculus]; L-proline [Oryctolagus cuniculus]; phenazine ethosulfate [Macacine alphaherpesvirus 1]; rotenone [Oryctolagus cuniculus]
Ki: 10 mM for L-proline [Oryctolagus cuniculus]
KM: 0.74 mM for L-pipecolic acid [Oryctolagus cuniculus]; 4.2 mM for L-pipecolic acid [Macacine alphaherpesvirus 1]
Localisation: mitochondrion (soluble fraction) [Oryctolagus cuniculus]; peroxisome (membrane-associated) [Macacine alphaherpesvirus 1]
Source tissue: brain [Oryctolagus cuniculus]; heart [Oryctolagus cuniculus]; kidney (highest activity in the kidney cortex) [Oryctolagus cuniculus, Macacine alphaherpesvirus 1]; liver [Oryctolagus cuniculus]
pH optimum: 8.5 [Macacine alphaherpesvirus 1]
Application: medicine (L-pipecolic oxidase activity is deficient in patients with peroxisome biogenesis disorders) [Oryctolagus cuniculus, Macacine alphaherpesvirus 1]

Kinzel, J.J.; Bhattacharjee, J.K. Lysine biosynthesis in Rhodotorula glutinis: properties of pipecolic acid oxidase (1982), J. Bacteriol., 151, 1073-1077.
Organisms: Rhodotorula glutinis
Protein: strains wild-type, MU-1 and lys5
Natural substrates and products: L-pipecolate + O2 -> 2,3,4,5-tetrahydropyridine-2-carboxylate + H2O2 (product: the product reacts with water to form 2-aminoadipate 6-semialdehyde)
Substrates and products: L-pipecolate + O2 -> 2,3,4,5-tetrahydropyridine-2-carboxylate + H2O2
Inhibitors (-): HgCl2 (100% inhibition at 1 mM); hydroxylamine (15% inhibition at 1 mM); KCN (20% inhibition at 1 mM); L-proline (competitive inhibitor); p-chloromercuribenzoate (100% inhibition at 1 mM)
Ki: 11 mM for L-proline
KM: 1.7 mM for L-pipecolic acid
Subunits: monomer (1 * 43000, SDS-PAGE)
Molecular weight: 43000 Da (1 * 43000, SDS-PAGE)
pH optimum: 8.5
Thermal stability: 45 °C (10 min 20% activity, bovine serum albumin at 1 mg per ml protects from thermal inactivation); 53 °C (complete inactivation)
Storage: -70°C, Tris-HCl buffer pH 8.7, 1 mM 2-mercaptoethanol, several weeks, 100% activity; 4°C, Tris-HCl buffer pH 8.7, 1 mM 2-mercaptoethanol, several days, 100% activity

Yoshida, N.; Akazawa, S.I.; Katsuragi, T.; Tani, Y. Characterization of two fructosyl-amino acid oxidase homologs of Schizosaccharomyces pombe (2004), J. Biosci. Bioeng., 97, 278-280.
Organisms: Schizosaccharomyces pombe
Protein: gene FAP1
Natural substrates and products: enzyme is involved in L-lysine metabolism
Substrates and products: L-pipecolate + O2 -> 2,3,4,5-tetrahydropyridine-2-carboxylate + H2O2 (highly specific for); L-proline + O2 -> ? (low activity); no activity with fructosyl-amino acids, L-saccharopine, and sarcosine
Cofactors: FAD (covalently attached)
KM: 3-3.5 mM for L-proline (pH 8.0, 30°C, recombinant enzyme); 4.07 mM for L-pipecolate (pH 8.0, 30°C, recombinant enzyme)
Subunits: dimer (2 * 56000, about, recombinant enzyme, SDS-PAGE)
Molecular weight: 56000 Da (2 * 56000, about, recombinant enzyme, SDS-PAGE); 98000 Da (recombinant enzyme, gel filtration)
pH optimum: 8 (assay at)
Temperature optimum: 30 °C (assay at)
Cloning: DNA and amino acid sequence determination and analysis, expression in Escherichia coli strain JM109
Purification: recombinant enzyme from Escherichia coli strain JM109
Names used: Fap1

Natarajan, S.K.; Muthukrishnan, E.; Khalimonchuk, O.; Mott, J.L.; Becker, D.F. Evidence for pipecolate oxidase in mediating protection against hydrogen peroxide stress (2017), J. Cell. Biochem., 118, 1678-1688 .
Organisms: Homo sapiens
Protein: PIPOX (Q9P0Z9)
Natural substrates and products: L-pipecolate + O2 -> (S)-2,3,4,5-tetrahydropyridine-2-carboxylate + H2O2 (pipecolate metabolism leads to protection against H2O2 stress in mammalian cells. The enzyme is necessary for pipecolate protection); L-pipecolate + O2 -> DELTA1-piperideine-6-carboxylate + H2O2
Substrates and products: L-pipecolate + O2 -> (S)-2,3,4,5-tetrahydropyridine-2-carboxylate + H2O2; L-proline + O2 -> ?
Cofactors: FAD; FAD (flavoenzyme)
Function: malfunction (knockdown of the enzyme by small interference RNA abolishes pipecolate protection against hydrogen peroxide-induced cell death in HEK293 cells suggesting a critical role for this enzyme); physiological function (pipecolate metabolism leads to protection against H2O2 stress in mammalian cells. The enzyme is necessary for pipecolate protection)
Localisation: mitochondrion
Source tissue: HEK-293 cell
Subunits: x * 44000, calculated from amino acid sequence
Names used: L-pipecolate oxidase; PIPOX

Posset, R.; Opp, S.; Struys, E.A.; Voelkl, A.; Mohr, H.; Hoffmann, G.F.; Koelker, S.; Sauer, S.W.; Okun, J.G. Understanding cerebral L-lysine metabolism the role of L-pipecolate metabolism in Gcdh-deficient mice as a model for glutaric aciduria type I (2015), J. Inherit. Metab. Dis., 38, 265-272 .
Organisms: Mus musculus
Natural substrates and products: L-pipecolate + O2 -> DELTA1-piperideine-6-carboxylate + H2O2
Localisation: peroxisome
Source tissue: brain; not detected in liver
Names used: L-pipecolate oxidase; L-PIPOX